Pathway figure: STING pathways and Sjögren’s syndrome: Exploration from mechanism to treatment
Paper: STING pathways and Sjögren’s syndrome: Exploration from mechanism to treatment. Yuxiu Ka, et al. Front Immunol. 2025;16(NA). PMC12497855, F1
Possible Homo sapiens genes, matched automatically to the figure's text: CGAS, DDX41, GIP, IFI16, ZBP1, IRF3

Caption: Interferon gene-stimulated receptor (STING) signaling pathway and its regulation
